The Amphipathic Peptide Mastoparan (Mastoparan) Family (TC 1.C.32)

Transporter Classification Database family. Class 1: Channels/Pores; subclass 1.C: Pore-Forming Toxins (Proteins and Peptides). Superfamily: Cecropin Superfamily. 10 transport systems.

1.C.32.1.1  Mastoparan (INWKKMAATALKMI). Amiino acid substitutions gave rise to mastoparans that displayed a broad-spectrum antimicrobial activity against bacteria and fungi (MIC in the range 3-25μM), without being hemolytic or cytotoxic (Irazazabal et al. 2016).
Example: Mastoparan of Parapolybia indica [Wasps, hornets, yellowjackets]
Substrates: molecule
Protein: P42716 - Parapolybia-mastoparan - Parapolybia indica (Lesser paper wasp) - Secreted
PMIDs: 15581688
Pfam: PF08249

1.C.32.1.2  Mastoparan X (INWKGIAAMAKKLL) Hornets Mastoparan X of Vespa xanthoptera
Substrates: molecule
Protein: P01515 - Mastoparan-X - Vespa xanthoptera (Japanese yellow hornet) (Vespa simillima xanthoptera) - Secreted
Structures: 1A13, 2CZP
PMIDs: 540363, 1610813, 9537994
Pfam: PF08249

1.C.32.1.3  Mast cell degranulation peptide, Mastoparan (INLKAIAALVKKVL) Wasps Mastoparan of Vespa orientalis
Substrates: molecule
Protein: P17238 - Mastoparan - Vespa orientalis (Oriental hornet) - Secreted
Pfam: PF08249

1.C.32.1.4  Mastoparan M (INLKAIAALAKKLL) Wasps Mastoparan M of Vespa mandarinia
Substrates: molecule
Protein: P04205 - Mastoparan-M - Vespa mandarinia (Asian giant hornet) - Secreted
Pfam: PF08249

1.C.32.1.5  Mastoparan C (LNLKALLAVAKKIL)
Example: Mastoparan C of Vespa crabro [Wasps]
Substrates: molecule
Protein: P01516 - Mastoparan-C - Vespa crabro (European hornet) - Secreted
PMIDs: 6206053
Pfam: PF08249

1.C.32.1.6  Mastoparan (INLKALAALAKKIL) Yellowjackets Mastoparan of Vespula lewisii
Substrates: molecule
Protein: P01514 - Mastoparan-L - Vespula lewisii (Korean yellow-jacket wasp) (Vespula flaviceps lewisii) - Secreted
Structures: 1D7N, 6DUL, 6DUU
PMIDs: 540362, 11168364
Pfam: PF08249

1.C.32.1.7  Mastoparan B (LKLKSIVSWAKKVL) Wasps Mastoparan B of Vespa basalis
Substrates: molecule
Protein: P21654 - Mastoparan-B - Vespa basalis (Hornet) - Secreted
PMIDs: 2006909

1.C.32.2.1  Polistes Mastoparan (VDWKKIGQHILSVL)
Example: Polistes Mastoparan of Polistes jadwigae [Wasps]
Substrates: molecule
Protein: P01517 - Mastoparan-J - Polistes jokahamae (Dark-waist paper wasp) (Polistes jadwigae) - Secreted

1.C.32.2.2  Eumenitin (LNLKGIFKKVASLLT) (K+ > Cl- selectivity) (Arcisio-Miranda et al., 2008).
Example: Eumenitin of Eumenes rubronotatus (P0C931) [Wasps]
Substrates: chloride, potassium(1+)
Protein: P0C931 - Eumenitin - Eumenes rubronotatus (Solitary wasp) - Secreted
PMIDs: 11006592, 16762455, 18206199

1.C.32.3.1  Cabrolin (FLPLILRKIVTAL) Wasps Cabrolin of Vespa crabro
Substrates: molecule
Protein: P01518 - Crabrolin - Vespa crabro (European hornet) - Secreted
PMIDs: 6206053, 9273892